GATA2 (GATA binding protein 2)
Homo sapiens, TRRUST v2

Content: regulatory links found by sentence-based text mining and checked by hand

Activated targets (8):
- GATA1 (GATA binding protein 1): PMID 23071749, 19279013
- ADH1A (alcohol dehydrogenase 1A (class I), alpha polypeptide): PMID 16153155
- AR (androgen receptor): PMID 24423874
- NOS3 (nitric oxide synthase 3): PMID 10713142
- ERVW-1 (endogenous retrovirus group W member 1, envelope): PMID 15888734
- MS4A2 (membrane spanning 4-domains A2): PMID 24639354
- WT1 (WT1 transcription factor): PMID 19212333
- FCER1A (Fc epsilon receptor Ia): PMID 24639354

Repressed targets (5):
- CYBB (cytochrome b-245 beta chain): PMID 10734088
- PPARG (peroxisome proliferator activated receptor gamma): PMID 19772889
- SPI1 (Spi-1 proto-oncogene): PMID 19620289
- PRG2 (proteoglycan 2, pro eosinophil major basic protein): PMID 10438731, 9558404
- EPO (erythropoietin): PMID 8677751

Targets, direction not stated (6):
- ST2 (suppression of tumorigenicity 2): PMID 22865859
- TSHB (thyroid stimulating hormone subunit beta): PMID 17244762
- DPYSL2 (dihydropyrimidinase like 2): PMID 15207709
- IL33R (interleukin 33 receptor): PMID 22865859
- ANGPT2 (angiopoietin 2): PMID 22792348
- PECAM1 (platelet and endothelial cell adhesion molecule 1): PMID 9028949
